FAM115A: innate immunity interactions
Curated in InnateDB. Organism: Homo sapiens.

Complex of 19 interactors (physical association). anti tag coimmunoprecipitation, epithelial cell, embryonic kidney cell line, PMID 21903422